# Betahistine
KEGG drug group DG01004

Class
- Anti-allergic agent
- DG01557  Histamine receptor antagonist
- DG01556  Histamine receptor H3 antagonist

Members
- D07522  Betahistine (INN)
- D01592  Betahistine mesilate (JP19)  <JP>
- D03102  Betahistine hydrochloride (USP)

Comment
- ATC code: N07CA01
